procymidone
Gallus gallus, Comparative Toxicogenomics Database, MeSH C035988

Interactions in context:
- procymidone inhibits the reaction [[6-fluorotestosterone co-treated with Norgestrel] binds to and results in increased activity of AR protein] (PMID 33049310)
- procymidone binds to and results in increased activity of ESR1 protein (PMID 33049310)
